MNXR146425: sphingosine-1-phosphate palmitaldehyde-lyase (phosphoethanolamine-forming)

Reaction: sphing-4-enine 1-phosphate (MNXM1104091) = phosphoethanolamine (MNXM187) + Hexadecenal (MNXM728264)
Not balanced or not checked.
Compounds:
- sphing-4-enine 1-phosphate (MNXM1104091; chebi:60119), C18H37NO5P, charge -1, SMILES CCCCCCCCCCCCC/C=C/[C@@H](O)[C@@H]([NH3+])COP(=O)([O-])[O-]
- phosphoethanolamine (MNXM187; chebi:58190), C2H7NO4P, charge -1, SMILES [NH3+]CCOP(=O)([O-])[O-]
- Hexadecenal (MNXM728264; seedM:cpd03650)
EC numbers: 4.1.2.-; 4.1.2.27 (sphinganine-1-phosphate aldolase)

The same reaction in each source database:
- ModelSEED rxn03458 (sphingosine-1-phosphate palmitaldehyde-lyase (phosphoethanolamine-forming); R06516): Phosphoethanolamine + Hexadecenal = Sphingosine 1-phosphate
